Pathway: pyrroloquinoline quinone biosynthesis
Organism: Cereibacter sphaeroides (strain KD131 / KCTC 12085) (Rhodobacter sphaeroides)

Class: Cofactor biosynthesis

Member: Pyrroloquinoline-quinone synthase, gene pqqC (RSKD131_2154), UniProt B9KMC3, EC 1.3.3.11
  6-(2-amino-2-carboxyethyl)-7,8-dioxo-1,2,3,4,7,8-hexahydroquinoline-2,4-dicarboxylate + 3 O2 = pyrroloquinoline quinone + 2 H2O2 + 2 H2O + H(+) [RHEA:10692]
  Function: Ring cyclization and eight-electron oxidation of 3a-(2-amino-2-carboxyethyl)-4,5-dioxo-4,5,6,7,8,9-hexahydroquinoline-7,9-dicarboxylic-acid to PQQ.
  Evidence for the pathway: by sequence model
